PDP1 (pyruvate dehydrogenase phosphatase catalytic subunit 1)
Homo sapiens, DEPOD

Protein substrates and sites (3):
- PDHA1 (pyruvate dehydrogenase E1 subunit alpha 1): Ser-232, Ser-293, Ser-300 YGMGTsVERAA, RYHGHsMSDPG, SDPGVsYRTRE (in vitro); PMID 7782287, 16545080, 14644048, 16436377
- PDHA2 (pyruvate dehydrogenase E1 subunit alpha 2): Ser-230, Ser-291, Ser-298 YGMGTsTERAA, RYHGHsMSDPG, SDPGVsYRTRE (in vitro); PMID 16436377
- SMAD1 (SMAD family member 1): (in vivo); PMID 16510868
